The bis(Melamine)-substituted bis-Pidine HCl Symporter (bMbP-HCl) Family (TC 2.B.82)
============================================================

Transporter Classification Database family. Class 2: Electrochemical Potential-driven Transporters; subclass 2.B: Nonribosomally synthesized porters.

The bis(Melamine)-substituted bis-Pidine HCl Symporter (bMbP-HCl) Family Shinde and Talukdar employed a bis(melamine)-substituted bispidine 17 (Fig. below) as an effective HCl cotransporter (Shinde and Talukdar 2017). The transport properties of 17 and model compound 18 were tested in LUVs consisting of egg yolk phosphatidylcholine, which encapsulated HPTS as a pH sensitive probe. A number of different assays were used, including studying pH dissipation by the transporter across the membrane, the role of counter cations and transport in the presence of a weak acid protonophore (FCCP), allowing the authors to demonstrate that compound 17 functions as an HCl co-transporter at pH 7 whilst compound 18 proved to be a significantly poorer transporter (Davis et al. 2020). A crystal structure of the HCl complex of compound 17 led the authors to propose the homodimeric structure shown in the Figure below as the membrane-soluble complex responsible for transport.